Cracd mouse PMID:31234534
Organism: Mus musculus
Type: Gene Ontology causal activity model

Activities:
1. activity of Cracd [direct assay: PMID 31234534]
   happens during: embryonic heart tube development [PMID 31234534]
   occurs in: fetal cardiomyocyte [PMID 31234534]

2. activity of Cracd [direct assay: PMID 31234534]
   happens during: in utero embryonic development [PMID 31234534]
   occurs in: neuron [PMID 31234534]

Gene products: Cracd